MNXR154383: R 3 Hydroxyacid Acyl CoA Synthetase C120

Reaction: 3 Hydroxydodecanoic acid + ATP + CoA = diphosphate + (3R)-3-hydroxydodecanoyl-CoA + AMP
Not balanced or not checked.

The same reaction in each source database:
- BiGG ACSPHAC120 (R 3 Hydroxyacid Acyl CoA Synthetase C120): AMP C10H12N5O7P + Diphosphate + (R)-3-Hydroxydodecanoyl-CoA = ATP C10H12N5O13P3 + Coenzyme A + 3 Hydroxydodecanoic acid
